Organism: Homo sapiens
Source: TCDB, family

Members (3):
CP, HEPH, HEPHL1

Category: Multi-Copper-containing Ferroxidase (MCFO)